Organism: Homo sapiens

Ligands in cell-cell communication lists:
L-Glutamic acid: listed by MetaLinksDB; metabolite inhibition; score 992
Malic acid: listed by MEBOCOST; metabolite transporter

Receptor: SLC1A3
Protein name: Excitatory amino acid transporter 1